dATP:D-glucose 6-phosphotransferase
KEGG reaction R01139

Equation
dATP + D-Glucose <=> dADP + D-Glucose 6-phosphate

Compounds
  D-Glucose (C00031, C6H12O6)
  D-Glucose 6-phosphate (C00092, C6H13O9P)
  dATP (C00131, C10H16N5O12P3)
  dADP (C00206, C10H15N5O9P2)

Substrate-product pairs
  dATP / dADP (RC00002)
  D-Glucose / D-Glucose 6-phosphate (RC00017)

Enzymes
  hexokinase (EC 2.7.1.1)
